Relations of Homo sapiens RANBP3 in Comparative Toxicogenomics Database, through Pathway Commons
Pathway Commons computed the links between genes from records about chemicals. Many just mean that two genes share a chemical or a treatment in the cited papers.

RANBP3 has its state changed by OGA.
RANBP3 is affected by 17beta-estradiol [PMID 16202921]; Aflatoxin B2 alpha [PMID 30157460]; CGP 52608 [PMID 28238834]; Cuprizon [PMID 34122009]; FR900359 [PMID 37730182]; Resveratrol [PMID 18089832]; Selenium [PMID 19244175]; Vitamin E [PMID 19244175]; acrolein [PMID 32699268]; alpha-pinene [PMID 32699268]; atrazine [PMID 22378314, 25929836]; benzo[a]pyrene [PMID 27901495, 30157460]; benzo[e]pyrene [PMID 30157460]; bis(2-chloroethyl) sulfide [PMID 19845377]; caffeine [PMID 35688186]; copper(II) sulfate [PMID 19549813]; coumarin [PMID 35688186]; enzyme inhibitor [PMID 23301498]; haloperidol [PMID 34122009]; ivermectin [PMID 32959892]; methapyrilene [PMID 30157460]; ozone [PMID 32699268]; ribonucleotide; urethane [PMID 28818685]; valproic acid [PMID 29154799].
RANBP3 is affected by volatile organic compound [PMID 32699268].
RANBP3 is in a complex with RORA.